Cipemastat (USAN/INN)
KEGG drug D03517
Also called: Trocade (TN)

Properties
  Formula: C22H36N4O5
  Exact mass: 436.2686
  Mol weight: 436.54

Efficacy
  Antirheumatic, Cartilaage protectant, Matrix metalloproteinase inhibitor

Targets
  MMP1
  MMP8
  MMP13
  MMP9

Pathways of the targets
  IL-17 signaling pathway (hsa04657)
  Relaxin signaling pathway (hsa04926)

Classification
  Target-based classification of drugs > Peptidases and inhibitors > Metallo peptidases > Family M10 > MMP1
  Target-based classification of drugs > Peptidases and inhibitors > Metallo peptidases > Family M10 > MMP8
  Target-based classification of drugs > Peptidases and inhibitors > Metallo peptidases > Family M10 > MMP9
  Target-based classification of drugs > Peptidases and inhibitors > Metallo peptidases > Family M10 > MMP13

Comment
  Cartilage protective agent in rheumatoid arthritis

Cross-references
  CAS: 190648-49-8
  PubChem: 17397651
  LigandBox: D03517
  NIKKAJI: J846.779J
